Organism: Shigella dysenteriae serotype 1 (strain Sd197)

Sub-pathway: glycine from L-serine
Step 1 of 1: Serine hydroxymethyltransferase, gene glyA (SDY_2741), UniProt Q32D21, EC 2.1.2.1
  (6R)-5,10-methylene-5,6,7,8-tetrahydrofolate + glycine + H2O = (6S)-5,6,7,8-tetrahydrofolate + L-serine [RHEA:15481]
  Cofactors: pyridoxal 5'-phosphate
  Location: Cytoplasm
  Evidence for the pathway: by sequence model

Pathway: glycine biosynthesis (amino-acid biosynthesis) in Shigella dysenteriae serotype 1 (strain Sd197).
